Automatic matches of the figure's words to Homo sapiens gene names (unchecked): CTCF, IGF2, H19

Paper: PMC2215060
Pathway figure: WE GATHER TOGETHER: INSULATORS AND GENOME ORGANIZATION
